CCNL1 (cyclin L1)
Signalling relations curated in SPIKE. Organism: Homo sapiens.

- Interacts with: SRSF2 (IP) [PMID 16713569]